Phenformin (BAN)
KEGG drug D08351

Properties
- Formula: C10H15N5
- Exact mass: 205.1327
- Mol weight: 205.26

Efficacy
- Antidiabetic, Hypoglycemic

Targets
- AMPK (PRKAA)

Pathways of the targets
- AMPK signaling pathway (hsa04152)
- Insulin signaling pathway (hsa04910)
- Adipocytokine signaling pathway (hsa04920)

Metabolism
- Enzyme: CYP2D6

Class
- Antidiabetic agent
- DG01685  Insulin sensitizer
- DG01684  Biguanide antidiabetic
- DG02044  Hypoglycemic agent
- DG01684  Biguanide antidiabetic
- Metabolizing enzyme substrate
- DG01644  CYP2D6 substrate

Classification
- Anatomical Therapeutic Chemical (ATC) classification > A ALIMENTARY TRACT AND METABOLISM > A10 DRUGS USED IN DIABETES > A10B BLOOD GLUCOSE LOWERING DRUGS, EXCL. INSULINS > A10BA Biguanides > A10BA01 Phenformin
- Drug groups > Antidiabetic agent > DG01685  Insulin sensitizer > DG01684  Biguanide antidiabetic > DG00112  Phenformin
- Drug groups > Antidiabetic agent > DG02044  Hypoglycemic agent > DG01684  Biguanide antidiabetic > DG00112  Phenformin
- Drug groups > Metabolizing enzyme substrate > DG01644  CYP2D6 substrate > DG00112  Phenformin
- Target-based classification of drugs > Protein kinases > Serine/threonine kinases > CAMK group > AMPK (PRKAA)
- Drug metabolizing enzymes and transporters [br08309.html] > Drug metabolizing enzymes

Comment
- Biguanide
- Same as: C07673
- ATC code: A10BA01
- Chemical structure group: DG00112

Cross-references
- CAS: 114-86-3
- PubChem: 96025038
- PDB-CCD: 8CV[PDBj]
- LigandBox: D08351
- NIKKAJI: J10.592I
